Curated chemical-gene interactions, Comparative Toxicogenomics Database (part 2 of 6)
Organism: Mus musculus

- [the compound co-treated with antimony trichloride] results in increased expression of CAMK2G mRNA (PMID 34091186)
- 2-aminoethoxydiphenyl borate inhibits the reaction [the compound results in increased expression of CAPN1 protein] (PMID 27461142)
- 2-aminoethyl diphenylborinate inhibits the reaction [the compound results in increased expression of CAPN1 protein] (PMID 27638049)
- PD 150606 inhibits the reaction [the compound results in increased expression of CAPN1 protein] (PMID 27461142)
- Quin2 inhibits the reaction [the compound results in increased expression of CAPN1 protein] (PMID 27461142)
- Acetylcysteine inhibits the reaction [the compound inhibits the reaction [anthrax toxin results in increased cleavage of CASP1 protein]] (PMID 24337744)
- the compound inhibits the reaction [anthrax toxin results in increased cleavage of CASP1 protein] (PMID 24337744)
- the compound inhibits the reaction [[Lipopolysaccharides co-treated with Adenosine Triphosphate] results in increased activity of CASP1 protein] (PMID 23430110)
- the compound inhibits the reaction [Nigericin results in increased cleavage of CASP1 protein] (PMID 24337744)
- the compound results in increased activity of and results in increased cleavage of CASP1 protein (PMID 30237538)
- Taurine inhibits the reaction [the compound results in increased activity of and results in increased cleavage of CASP1 protein] (PMID 30237538)
- 2-aminoethoxydiphenyl borate inhibits the reaction [the compound results in increased cleavage of CASP12 protein] (PMID 27461142)
- 2-aminoethyl diphenylborinate inhibits the reaction [the compound results in increased expression of CASP12 protein modified form] (PMID 27638049)
- 4-phenylbutyric acid inhibits the reaction [the compound results in increased expression of CASP12 protein modified form] (PMID 27638049)
- DDIT3 mutant form inhibits the reaction [the compound results in increased degradation of CASP12 protein] (PMID 24157283)
- HSPA5 mutant form inhibits the reaction [the compound results in increased degradation of CASP12 protein] (PMID 24157283)
- PD 150606 inhibits the reaction [the compound results in increased cleavage of CASP12 protein] (PMID 27461142)
- Quin2 inhibits the reaction [the compound results in increased cleavage of CASP12 protein] (PMID 27461142)
- Thapsigargin promotes the reaction [the compound results in increased expression of CASP12 protein modified form] (PMID 27638049)
- 1,2-Dihydroxybenzene-3,5-Disulfonic Acid Disodium Salt inhibits the reaction [the compound results in increased activity of CASP3 protein] (PMID 23892647)
- 18alpha,20beta-hydroxy-11-oxo-norolean-12-en-3beta-yl-2-O-beta-D-glucopyranurosyl-alpha-D-glucopyranosiduronate magnesium tetrahydrate inhibits the reaction [the compound results in increased expression of and results in increased cleavage of CASP3 protein] (PMID 33846815)
- 18alpha,20beta-hydroxy-11-oxo-norolean-12-en-3beta-yl-2-O-beta-D-glucopyranurosyl-alpha-D-glucopyranosiduronate magnesium tetrahydrate inhibits the reaction [the compound results in increased expression of CASP3 protein] (PMID 33603344, 35317438)
- 2-(2-amino-3-methoxyphenyl)-4H-1-benzopyran-4-one inhibits the reaction [the compound results in increased activity of CASP3 protein] (PMID 24157283)
- 2-aminoethoxydiphenyl borate inhibits the reaction [the compound results in increased cleavage of CASP3 protein] (PMID 27461142)
- 2-aminoethyl diphenylborinate inhibits the reaction [the compound results in increased expression of CASP3 protein modified form] (PMID 27638049)
- 4-phenylbutyric acid inhibits the reaction [the compound results in increased expression of CASP3 protein modified form] (PMID 27638049)
- Acetylcysteine inhibits the reaction [the compound results in increased activity of CASP3 protein] (PMID 21533816, 24157283)
- Acetylcysteine inhibits the reaction [the compound results in increased cleavage of and results in increased activity of CASP3 protein] (PMID 21565247)
- the compound affects the reaction [lipopolysaccharide, E coli O55-B5 affects the cleavage of CASP3 protein] (PMID 33462182)
- the compound promotes the reaction [CDKN1A protein binds to CASP3 protein] (PMID 21565247)
- the compound promotes the reaction [Drugs, Chinese Herbal results in decreased expression of CASP3 protein] (PMID 28587418)
- the compound results in increased activity of and results in increased cleavage of CASP3 protein (PMID 29767511)
- the compound results in increased cleavage of and results in increased activity of CASP3 protein (PMID 21565247, 23892647)
- the compound results in increased expression of and results in increased cleavage of CASP3 protein (PMID 33846815)
- aspartyl-glutamyl-valyl-aspartal inhibits the reaction [the compound results in increased cleavage of and results in increased activity of CASP3 protein] (PMID 21565247)
- baicalin inhibits the reaction [the compound results in increased expression of CASP3 mRNA] (PMID 35088608)
- baicalin inhibits the reaction [the compound results in increased expression of CASP3 protein] (PMID 34333357, 35088608)
- DDIT3 mutant form inhibits the reaction [the compound results in increased activity of CASP3 protein] (PMID 24157283)
- Deoxyglucose promotes the reaction [Metformin inhibits the reaction [the compound results in increased expression of CASP3 protein modified form]] (PMID 29095437)
- [Genistein co-treated with the compound] results in decreased expression of CASP3 protein (PMID 21078540)
- Glucose deficiency inhibits the reaction [the compound results in increased expression of CASP3 protein modified form] (PMID 29095437)
- HSPA5 mutant form inhibits the reaction [the compound results in increased activity of CASP3 protein] (PMID 24157283)
- Metformin inhibits the reaction [the compound results in increased expression of CASP3 protein modified form] (PMID 29095437)
- PD 150606 inhibits the reaction [the compound results in increased cleavage of CASP3 protein] (PMID 27461142)
- pyrazolanthrone inhibits the reaction [the compound results in increased activity of CASP3 protein] (PMID 24157283)
- Quin2 inhibits the reaction [the compound results in increased cleavage of CASP3 protein] (PMID 27461142)
- Resveratrol inhibits the reaction [the compound results in increased activity of CASP3 protein] (PMID 18332854)
- Rotenone inhibits the reaction [the compound results in increased expression of CASP3 protein modified form] (PMID 29095437)
- Thapsigargin promotes the reaction [the compound results in increased expression of CASP3 protein modified form] (PMID 27638049)
- Thioctic Acid inhibits the reaction [the compound results in increased activity of CASP3 protein] (PMID 23892647)
- Tretinoin promotes the reaction [the compound results in increased activity of CASP3 protein] (PMID 15688020)
- Acetylcysteine inhibits the reaction [the compound results in increased activity of CASP6 protein] (PMID 24157283)
- 2-(2-amino-3-methoxyphenyl)-4H-1-benzopyran-4-one inhibits the reaction [the compound results in increased activity of CASP7 protein] (PMID 24157283)
- Acetylcysteine inhibits the reaction [the compound results in increased activity of CASP7 protein] (PMID 24157283)
- the compound results in increased cleavage of and results in increased activity of CASP7 protein (PMID 15688020)
- DDIT3 mutant form inhibits the reaction [the compound results in increased activity of CASP7 protein] (PMID 24157283)
- HSPA5 mutant form inhibits the reaction [the compound results in increased activity of CASP7 protein] (PMID 24157283)
- pyrazolanthrone inhibits the reaction [the compound results in increased activity of CASP7 protein] (PMID 24157283)
- Tretinoin promotes the reaction [the compound results in increased cleavage of CASP7 protein] (PMID 15688020)
- the compound promotes the reaction [Drugs, Chinese Herbal results in increased cleavage of CASP8 protein] (PMID 28587418)
- Acetylcysteine inhibits the reaction [the compound results in decreased expression of CASP9 protein] (PMID 18336854)
- Acetylcysteine inhibits the reaction [the compound results in increased activity of CASP9 protein] (PMID 24157283)
- the compound affects the reaction [lipopolysaccharide, E coli O55-B5 affects the cleavage of CASP9 protein] (PMID 33462182)
- the compound promotes the reaction [Drugs, Chinese Herbal results in increased expression of CASP9 protein modified form] (PMID 28587418)
- the compound results in increased cleavage of and results in increased activity of CASP9 protein (PMID 15688020)
- Drugs, Chinese Herbal promotes the reaction [the compound results in increased expression of CASP9 protein modified form] (PMID 28587418)
- 18alpha,20beta-hydroxy-11-oxo-norolean-12-en-3beta-yl-2-O-beta-D-glucopyranurosyl-alpha-D-glucopyranosiduronate magnesium tetrahydrate inhibits the reaction [the compound results in decreased activity of CAT protein] (PMID 33603344, 33846815, 35317438)
- the compound affects the reaction [1,2-Dimethylhydrazine results in decreased activity of CAT protein] (PMID 30090573)
- Ascorbic Acid inhibits the reaction [the compound results in decreased activity of CAT protein] (PMID 18715643)
- baicalin inhibits the reaction [the compound results in decreased activity of CAT protein] (PMID 34333357, 35088608)
- beta Carotene inhibits the reaction [the compound results in decreased activity of CAT protein] (PMID 25542264)
- CAT protein inhibits the reaction [the compound results in decreased activity of TERT protein] (PMID 18336854)
- CAT protein inhibits the reaction [the compound results in increased expression of HMOX1 protein] (PMID 18336854)
- Melatonin inhibits the reaction [the compound results in decreased expression of CAT protein] (PMID 28803342)
- Resveratrol inhibits the reaction [the compound results in decreased activity of CAT protein] (PMID 18332854)
- Metformin inhibits the reaction [the compound results in increased expression of CBY1 mRNA] (PMID 29095437)
- Thioctic Acid inhibits the reaction [the compound results in increased expression of CCL2 mRNA] (PMID 22488045)
- Metformin inhibits the reaction [the compound results in decreased expression of CCL27A mRNA] (PMID 29095437)
- [Genistein co-treated with the compound] results in decreased expression of CCND1 protein (PMID 21078540)
- STING1 promotes the reaction [the compound results in increased phosphorylation of CD274 protein] (PMID 38684648)
- Metformin inhibits the reaction [the compound results in increased expression of CDIP1 mRNA] (PMID 29095437)
- Acetylcysteine inhibits the reaction [the compound results in increased expression of CDKN1A protein] (PMID 21565247)
- the compound promotes the reaction [CDKN1A protein binds to PCNA protein] (PMID 21565247)
- the compound results in increased phosphorylation of and results in increased activity of CHEK2 protein (PMID 16891316)
- Metformin inhibits the reaction [the compound results in increased expression of CKAP2 mRNA] (PMID 29095437)
- [the compound results in increased abundance of arsenite] which results in decreased expression of CLDN1 mRNA (PMID 36791901)
- the compound inhibits the reaction [Bleomycin results in increased expression of COL1A1 mRNA] (PMID 24762191)
- the compound inhibits the reaction [Bleomycin results in increased expression of COL1A1 protein] (PMID 24762191)
- Metformin inhibits the reaction [the compound results in increased expression of CPTP mRNA] (PMID 29095437)
- Metformin inhibits the reaction [the compound results in increased expression of CREB3L2 mRNA] (PMID 29095437)
- Taurine inhibits the reaction [the compound results in increased expression of CTSB protein] (PMID 30237538)
- Metformin inhibits the reaction [the compound results in decreased expression of CTTNBP2NL mRNA] (PMID 29095437)
- the compound results in increased expression of and affects the localization of CYCS protein (PMID 27638049)
- [the compound co-treated with Tetrachlorodibenzodioxin] results in increased stability of CYP1A1 mRNA (PMID 37423394)
- [the compound co-treated with Tetrachlorodibenzodioxin] results in increased stability of CYP1A1 protein (PMID 37423394)
- the compound inhibits the reaction [Tetrachlorodibenzodioxin results in increased expression of and results in increased activity of CYP1A1 protein] (PMID 35872050)
- the compound inhibits the reaction [Tetrachlorodibenzodioxin results in increased expression of CYP1A1 mRNA] (PMID 35872050)
- the compound promotes the reaction [Tetrachlorodibenzodioxin results in increased expression of and results in increased activity of CYP1A1 protein] (PMID 37423394)
- the compound promotes the reaction [Tetrachlorodibenzodioxin results in increased expression of CYP1A1 mRNA] (PMID 37423394)
- the compound promotes the reaction [Tetrachlorodibenzodioxin results in increased expression of CYP1A1 protein] (PMID 37423394)
- the compound inhibits the reaction [Tetrachlorodibenzodioxin results in increased expression of CYP1A2 mRNA] (PMID 35872050)
- the compound inhibits the reaction [Tetrachlorodibenzodioxin results in increased expression of CYP1A2 protein] (PMID 35872050)
- the compound promotes the reaction [Tetrachlorodibenzodioxin results in increased expression of and results in increased activity of CYP1A2 protein] (PMID 37423394)
- the compound promotes the reaction [Tetrachlorodibenzodioxin results in increased expression of CYP1A2 mRNA] (PMID 37423394)
- the compound inhibits the reaction [Tretinoin results in increased expression of CYP26A1 mRNA] (PMID 15688020)
- Metformin inhibits the reaction [the compound results in increased expression of CYP4F37 mRNA] (PMID 29095437)
- Taurine inhibits the reaction [the compound results in decreased expression of DBH mRNA] (PMID 23392890)
- 1,2-Dihydroxybenzene-3,5-Disulfonic Acid Disodium Salt inhibits the reaction [the compound results in increased expression of DDIT3 protein] (PMID 23892647)
- 2-(4-chlorophenoxy)-N-(4-(2-(4-chlorophenoxy)acetamido)cyclohexyl)acetamide inhibits the reaction [the compound results in increased expression of DDIT3 protein] (PMID 27638049)
- 4,4'-Diisothiocyanostilbene-2,2'-Disulfonic Acid inhibits the reaction [the compound results in increased expression of DDIT3 protein] (PMID 27638049)
- 4-phenylbutyric acid inhibits the reaction [the compound results in increased expression of DDIT3 protein] (PMID 27638049)
- Acetylcysteine inhibits the reaction [the compound results in increased expression of DDIT3 mRNA] (PMID 21533816)
- Acetylcysteine inhibits the reaction [the compound results in increased expression of DDIT3 protein] (PMID 24157283)
- Thapsigargin promotes the reaction [the compound results in increased expression of DDIT3 protein] (PMID 27638049)
- Thioctic Acid inhibits the reaction [the compound results in increased expression of DDIT3 protein] (PMID 23892647)
- Metformin inhibits the reaction [the compound results in increased expression of DENR mRNA] (PMID 29095437)
- Metformin inhibits the reaction [the compound results in increased expression of DHX9 mRNA] (PMID 29095437)
- salvianolic acid A inhibits the reaction [the compound results in decreased expression of DNM1L protein] (PMID 29867492)
- [the compound co-treated with Tamoxifen] results in decreased expression of DNMT1 mRNA (PMID 23159075)
- [the compound co-treated with Tamoxifen] results in decreased expression of DNMT1 protein (PMID 23159075)
- Metformin inhibits the reaction [the compound results in increased expression of DPEP1 mRNA] (PMID 29095437)
- Metformin inhibits the reaction [the compound results in increased expression of EDA2R mRNA] (PMID 29095437)
- [the compound co-treated with huachansu] results in decreased expression of EGFR protein (PMID 21434348)
- pyrazolanthrone inhibits the reaction [the compound results in increased expression of EGR1 mRNA] (PMID 15688020)
- Tretinoin promotes the reaction [the compound results in increased expression of EGR1 mRNA] (PMID 15688020)
- 1,2-Dihydroxybenzene-3,5-Disulfonic Acid Disodium Salt inhibits the reaction [the compound results in increased phosphorylation of EIF2A protein] (PMID 23892647)
- [the compound results in increased abundance of Reactive Oxygen Species] which results in increased phosphorylation of EIF2A protein (PMID 23892647)
- Thioctic Acid inhibits the reaction [the compound results in increased phosphorylation of EIF2A protein] (PMID 23892647)
- 2-(4-chlorophenoxy)-N-(4-(2-(4-chlorophenoxy)acetamido)cyclohexyl)acetamide inhibits the reaction [the compound results in increased expression of EIF2AK3 protein modified form] (PMID 27638049)
- 4,4'-Diisothiocyanostilbene-2,2'-Disulfonic Acid inhibits the reaction [the compound results in increased expression of EIF2AK3 protein modified form] (PMID 27638049)
- 4,4'-Diisothiocyanostilbene-2,2'-Disulfonic Acid inhibits the reaction [the compound results in increased phosphorylation of EIF2S1 protein] (PMID 27638049)
- 4-phenylbutyric acid inhibits the reaction [the compound results in increased phosphorylation of EIF2S1 protein] (PMID 27638049)
- Metformin inhibits the reaction [the compound results in decreased expression of EQTN mRNA] (PMID 29095437)
- [the compound co-treated with antimony trichloride] results in increased expression of ERN2 mRNA (PMID 34091186)
- [the compound co-treated with Tamoxifen] results in decreased methylation of ESR1 gene (PMID 23159075)
- [the compound co-treated with Tamoxifen] results in increased expression of ESR1 mRNA (PMID 23159075)
- [the compound co-treated with Tamoxifen] results in increased expression of ESR1 protein (PMID 23159075)
- Metformin inhibits the reaction [the compound results in increased expression of FAAP20 mRNA] (PMID 29095437)
- Taurine inhibits the reaction [the compound results in decreased expression of FASN mRNA] (PMID 30237538)
- Taurine inhibits the reaction [the compound results in increased expression of FBP1 mRNA] (PMID 30362509)
- [the compound co-treated with FN1 protein] results in decreased expression of POU5F1 mRNA (PMID 22641096)
- Taurine inhibits the reaction [the compound results in increased expression of FOXO1 mRNA] (PMID 30362509)
- FOXO3 protein affects the reaction [the compound results in decreased expression of MKI67 protein] (PMID 31421153)
- FOXO3 protein affects the susceptibility to the compound (PMID 31421153)
- Plant Extracts inhibits the reaction [[sodium arsenite results in increased abundance of the compound] which results in decreased expression of G6PC1 protein] (PMID 32226249)
- Taurine inhibits the reaction [the compound results in increased expression of G6PC1 mRNA] (PMID 30362509)
- Plant Extracts inhibits the reaction [[sodium arsenite results in increased abundance of the compound] which results in decreased expression of G6PD protein] (PMID 32226249)
- Plant Extracts inhibits the reaction [[sodium arsenite results in increased abundance of the compound] which results in decreased activity of GCK protein] (PMID 32226249)
- Taurine inhibits the reaction [the compound results in decreased expression of GCK mRNA] (PMID 30362509)
- NFE2L2 protein affects the reaction [the compound results in increased expression of GCLC mRNA] (PMID 29049341)
- Metformin inhibits the reaction [the compound results in increased expression of GCNT3 mRNA] (PMID 29095437)
- 18alpha,20beta-hydroxy-11-oxo-norolean-12-en-3beta-yl-2-O-beta-D-glucopyranurosyl-alpha-D-glucopyranosiduronate magnesium tetrahydrate inhibits the reaction [the compound results in increased activity of GPT protein] (PMID 33846815)
- baicalin inhibits the reaction [the compound results in increased activity of GPT protein] (PMID 35088608)
- Resveratrol inhibits the reaction [the compound results in decreased expression of GRIN2B protein] (PMID 34050381)
- the compound inhibits the reaction [INS protein results in increased phosphorylation of GSK3B protein] (PMID 35226250)
- Taurine inhibits the reaction [the compound results in increased phosphorylation of GSK3B protein] (PMID 30362509)
- Metformin inhibits the reaction [the compound results in increased expression of GSPT1 mRNA] (PMID 29095437)
- Ascorbic Acid inhibits the reaction [the compound results in decreased activity of GSR protein] (PMID 18715643)
- beta Carotene inhibits the reaction [the compound results in decreased activity of GSR protein] (PMID 25542264)
- Taurine inhibits the reaction [the compound results in decreased phosphorylation of GYS1 protein] (PMID 30362509)
- Metformin inhibits the reaction [the compound results in decreased expression of HEATR6 mRNA] (PMID 29095437)
- 3-(4-methylphenylsulfonyl)-2-propenenitrile inhibits the reaction [the compound results in increased expression of HMOX1 mRNA] (PMID 22488045)
- Acetylcysteine inhibits the reaction [[the compound results in increased abundance of Peroxides] which results in increased expression of HMOX1 protein] (PMID 18336854)
- [the compound co-treated with Grape Seed Proanthocyanidins] results in increased expression of HMOX1 mRNA (PMID 25966753)
- [the compound co-treated with Tetrachlorodibenzodioxin] results in increased expression of HMOX1 protein (PMID 35872050)
- the compound promotes the reaction [Lutein results in increased expression of HMOX1 mRNA] (PMID 25815309)
- the compound promotes the reaction [Lutein results in increased expression of HMOX1 protein] (PMID 25815309)
- [the compound results in increased abundance of Reactive Oxygen Species] which results in increased expression of HMOX1 protein (PMID 18336854)
- diphenyleneiodonium inhibits the reaction [the compound results in increased expression of HMOX1 protein] (PMID 18336854)
- HMOX1 mRNA affects the reaction [the compound results in increased expression of VEGFA mRNA] (PMID 22488045)
- Lutein promotes the reaction [the compound results in increased expression of HMOX1 mRNA] (PMID 25815309, 26187899)
- Lutein promotes the reaction [the compound results in increased expression of HMOX1 protein] (PMID 25815309, 26187899)
- NFE2L2 protein affects the reaction [the compound results in increased expression of HMOX1 mRNA] (PMID 29049341)
- SB 203580 inhibits the reaction [the compound results in increased expression of HMOX1 mRNA] (PMID 22488045)
- [Tetrachlorodibenzodioxin co-treated with the compound] affects the expression of HMOX1 mRNA (PMID 35872050)
- Thioctic Acid inhibits the reaction [the compound results in increased expression of HMOX1 mRNA] (PMID 22488045)
- Thioctic Acid inhibits the reaction [the compound results in increased expression of HMOX1 protein] (PMID 22488045)
- Metformin inhibits the reaction [the compound results in decreased expression of HOOK2 mRNA] (PMID 29095437)
- Acetylcysteine inhibits the reaction [the compound results in increased expression of HSP90B1 mRNA] (PMID 21533816)
- Thapsigargin promotes the reaction [the compound results in increased expression of HSP90B1 protein] (PMID 27638049)
- 1,2-Dihydroxybenzene-3,5-Disulfonic Acid Disodium Salt inhibits the reaction [the compound results in increased expression of HSPA5 protein] (PMID 23892647)
- 4-phenylbutyric acid inhibits the reaction [the compound results in increased expression of HSPA5 protein] (PMID 27638049)
- Acetylcysteine inhibits the reaction [the compound results in increased expression of HSPA5 mRNA] (PMID 21533816)
- Acetylcysteine inhibits the reaction [the compound results in increased expression of HSPA5 protein] (PMID 24157283)
- antimony trichloride promotes the reaction [the compound results in increased expression of HSPA5 mRNA] (PMID 34091186)
- the compound promotes the reaction [antimony trichloride results in increased expression of HSPA5 mRNA] (PMID 34091186)
- Thapsigargin promotes the reaction [the compound results in increased expression of HSPA5 protein] (PMID 27638049)
- Thioctic Acid inhibits the reaction [the compound results in increased expression of HSPA5 protein] (PMID 23892647)
- the compound inhibits the reaction [Lipopolysaccharides results in increased expression of IFNB1 mRNA] (PMID 23106696)
- the compound inhibits the reaction [Lipopolysaccharides results in increased expression of IFNB1 protein] (PMID 23106696)
- [the compound co-treated with Cyclosporine] affects the expression of IFNG mRNA (PMID 19545743)
- Taurine inhibits the reaction [the compound results in increased expression of IL10 protein] (PMID 30237538)
- 18alpha,20beta-hydroxy-11-oxo-norolean-12-en-3beta-yl-2-O-beta-D-glucopyranurosyl-alpha-D-glucopyranosiduronate magnesium tetrahydrate inhibits the reaction [the compound results in increased expression of IL1B mRNA] (PMID 33846815)
- 18alpha,20beta-hydroxy-11-oxo-norolean-12-en-3beta-yl-2-O-beta-D-glucopyranurosyl-alpha-D-glucopyranosiduronate magnesium tetrahydrate inhibits the reaction [the compound results in increased expression of IL1B protein] (PMID 33603344, 33846815, 35317438)
- 2-aminoethoxydiphenyl borate inhibits the reaction [the compound results in decreased expression of IL1B mRNA] (PMID 27461142)
- 4,4'-Diisothiocyanostilbene-2,2'-Disulfonic Acid inhibits the reaction [the compound results in decreased expression of IL1B mRNA] (PMID 27461142)
- the compound inhibits the reaction [anthrax toxin results in increased secretion of and results in increased cleavage of IL1B protein] (PMID 24337744)
- the compound inhibits the reaction [[Lipopolysaccharides co-treated with Adenosine Triphosphate] results in increased expression of IL1B protein] (PMID 23430110)
- the compound inhibits the reaction [Nigericin results in increased cleavage of IL1B protein] (PMID 24337744)
- the compound promotes the reaction [Lipopolysaccharides results in increased expression of IL1B mRNA] (PMID 20339114)
- [the compound results in increased abundance of arsenite] which results in increased expression of IL1B protein (PMID 36791901)
- baicalin inhibits the reaction [the compound results in increased expression of IL1B protein] (PMID 35088608)
- Plant Extracts inhibits the reaction [[sodium arsenite results in increased abundance of the compound] which results in increased expression of IL1B protein] (PMID 32226249)
- Quin2 inhibits the reaction [the compound results in decreased expression of IL1B mRNA] (PMID 27461142)
- Taurine inhibits the reaction [the compound results in increased expression of IL1B protein] (PMID 30237538)
- [the compound results in increased abundance of arsenite] which results in increased expression of IL2 protein (PMID 36791901)
- 18alpha,20beta-hydroxy-11-oxo-norolean-12-en-3beta-yl-2-O-beta-D-glucopyranurosyl-alpha-D-glucopyranosiduronate magnesium tetrahydrate inhibits the reaction [the compound results in increased expression of IL6 mRNA] (PMID 33846815)
- 18alpha,20beta-hydroxy-11-oxo-norolean-12-en-3beta-yl-2-O-beta-D-glucopyranurosyl-alpha-D-glucopyranosiduronate magnesium tetrahydrate inhibits the reaction [the compound results in increased expression of IL6 protein] (PMID 33603344, 33846815, 35317438)
- 3-(4-methylphenylsulfonyl)-2-propenenitrile inhibits the reaction [the compound results in increased expression of IL6 mRNA] (PMID 22488045)
- [the compound results in increased abundance of arsenite] which results in increased expression of IL6 protein (PMID 36791901)
- baicalin inhibits the reaction [the compound results in increased expression of IL6 protein] (PMID 34333357, 35088608)
- pyrazolanthrone promotes the reaction [the compound results in increased expression of IL6 mRNA] (PMID 22488045)
- Taurine inhibits the reaction [the compound results in increased expression of IL6 protein] (PMID 30237538)
- Thioctic Acid inhibits the reaction [the compound results in increased expression of IL6 mRNA] (PMID 22488045)
- 7-methyl-5-(1-((3-(trifluoromethyl)phenyl)acetyl)-2,3-dihydro-1H-indol-5-yl)-7H-pyrrolo(2,3-d)pyrimidin-4-amine inhibits the reaction [the compound inhibits the reaction [Glucose results in increased secretion of INS1 protein]] (PMID 29111283)
- Acetylcysteine inhibits the reaction [the compound results in decreased secretion of INS1 protein] (PMID 21145380)
- the compound inhibits the reaction [Estradiol promotes the reaction [Glucose results in increased secretion of INS1 protein]] (PMID 25859628)
- the compound inhibits the reaction [Glucose results in increased secretion of INS1 protein] (PMID 29111283)
- the compound promotes the reaction [Estrogens deficiency inhibits the reaction [Glucose results in increased secretion of INS1 protein]] (PMID 25859628)
- Estradiol inhibits the reaction [[the compound co-treated with Estrogens deficiency] inhibits the reaction [INS1 protein results in decreased abundance of Blood Glucose]] (PMID 25859628)

Compound: Arsenic Trioxide (MeSH D000077237)
